A drug

[Properties]
- Formula: C33H34N6O6
- Exact mass: 610.2540
- Mol weight: 610.66

[Efficacy]
- Antihypertensive, Angiotensin II receptor antagonist

[Diseases]
- Hypertension

[Targets]
- AGTR1

[Pathways of the targets]
- Neuroactive ligand-receptor interaction (hsa04080)
- Adrenergic signaling in cardiomyocytes (hsa04261)
- Vascular smooth muscle contraction (hsa04270)
- Renin-angiotensin system (hsa04614)

[Metabolism]
- Enzyme: CES, CYP2C9

[Class]
- Cardiovascular agent
- DG01925  Renin-angiotensin system inhibitor
- DG01495  Angiotensin II receptor antagonist
- DG03231  Antihypertensive
- DG01495  Angiotensin II receptor antagonist
- Metabolizing enzyme substrate
- DG01642  CYP2C9 substrate
- DG02970  CES substrate

Name of this drug: Candesartan cilexetil (JP18/USP)
KEGG drug D00626
Also called: Atacand (TN)

[Classification]
- Anatomical Therapeutic Chemical (ATC) classification > C CARDIOVASCULAR SYSTEM > C09 AGENTS ACTING ON THE RENIN-ANGIOTENSIN SYSTEM > C09C ANGIOTENSIN II RECEPTOR BLOCKERS (ARBs), PLAIN > C09CA Angiotensin II receptor blockers (ARBs), plain > C09CA06 Candesartan
- USP drug classification > Cardiovascular Agents > Angiotensin II Receptor Antagonists > Candesartan
- Therapeutic category of drugs in Japan > 2  Agents affecting individual organs > 21  Cardiovascular agents > 214  Antihypertensives > 2149  Others
- Therapeutic category of drugs in Japan > 2  Agents affecting individual organs > 21  Cardiovascular agents > 217  Vasodilators > 2179  Others
- Drug groups > Cardiovascular agent > DG01925  Renin-angiotensin system inhibitor > DG01495  Angiotensin II receptor antagonist > DG00350  Candesartan
- Drug groups > Cardiovascular agent > DG03231  Antihypertensive > DG01495  Angiotensin II receptor antagonist > DG00350  Candesartan
- Drug groups > Metabolizing enzyme substrate > DG01642  CYP2C9 substrate > DG00350  Candesartan
- Drug groups > Metabolizing enzyme substrate > DG02970  CES substrate
- Drug classes > Cardiovascular agent > DG01495  Angiotensin II receptor antagonist
- Drug classes > Cardiovascular agent > DG03231  Antihypertensive
- Target-based classification of drugs > G Protein-coupled receptors > Rhodopsin family > Angiotensin > AGTR1
- Drugs listed in the Japanese Pharmacopoeia > Chemicals
- Drug metabolizing enzymes and transporters [br08309.html] > Drug metabolizing enzymes
- Prodrugs [br08324.html]

[Comment]
- Active form of prodrug: Candesartan
- Same as: C07709
- Therapeutic category: 2149 2179
- ATC code: C09CA06
- Chemical structure group: DG00350
- Product (DG00350): D00626<JP/US>
- Product (mixture): D07569<JP> D09196<JP/US>

[Cross-references]
- CAS: 145040-37-5
- PubChem: 7847692
- ChEBI: 3348
- LigandBox: D00626
